A compound

## Properties
* Formula: C4H7NO3
* Exact mass: 117.0426
* Mol weight: 117.10

This compound is 2-Amino-3-oxobutanoate.
KEGG compound C03214
Also called: 2-Amino-acetoacetate

## Cross-references
* PubChem: 6087
* ChEBI: 17844
* J-GLOBAL: J439.241H
